lag-2
Organism: Caenorhabditis elegans
Protein name: Protein lag-2

Receptors in cell-cell communication lists:
1. glp-1 (Protein glp-1): listed by Armingol 2022; Notch signaling; membrane-bound; DLL to Notch; literature supported
2. lin-12 (Protein lin-12): listed by Armingol 2022; Notch signaling; membrane-bound; Notch-Ligand to Notch; literature supported